txpA
Bacillus subtilis 168, DBTBS 4.1

Genes
Genes Synonyms Direction Genome position Function COG ID
yqdB txpA, yqcR + 2678240..2678419

 

Operon evidence: Northern blotting (275 nt transcript)
Reference: Silvaggi JM, et al. (2006)
Comments: The antitoxin RatA (for RNA antitoxin A) is a small (222 nucleotides), untranslated RNA that blocks the accumulation of the mRNA for the toxic peptide TxpA (for toxic peptide A; formerly YqdB).

Promoters

Binding factor Regulation Location Absolute position Binding seq.(cis-element) Experimental evidence
SigA Promoter -50:+11 2678145..2678205 TCATACTTTTTGAATGTGCTTTCCATATAATTCATGTATAATAGATTCTTGAAGCTACCTT Silvaggi JM, et al. (2005): PE NB

Terminator

Terminator sequence Absolute position Position from stop codon Free energy [kcal/mol] Downstream of
CGAGGACCCTCCTATTAAAGGGTAGTTTCTTTTTTAAAAG
     >>>>>        <<<<<
2678400..2678417
-19..-2
-8.1
yqdB
